Integrated genomic approaches identify major pathways and upstream regulators in late onset Alzheimer’s disease
Integrated genomic approaches identify major pathways and upstream regulators in late onset Alzheimer’s disease. Xinzhong Li, et al. Sci Rep. 2015;5:12393. PMC4511863, F1

The iNOS pathway is identified as one of the significant pathways by IPA. It is also part of NOROS, the most significant pathway. Here all the genes were overlaid to the DEGs. All the up-regulated DEGs are red while CALM is the solitary down-regulated DEG (green). Members of the IK-B family are both up- or down- regulated.

Candidate Homo sapiens genes, from OCR of the figure and alias matching: LBP, IFNG, LY96, MYD88, TRAF6, TAB1, IRF1
